Category: Other 7TM proteins
Organism: Homo sapiens
Source: scConnect, family

Members (5):
1. GPR107, GPR137, GPR143, GPR157, TPRA1